3 reactions in ModelSEED biochemistry, ordered through shared intermediates.

1. H+ + Caffeine + Demethylated-methyl-acceptors <=> Theophylline + Methylated-methyl-acceptors
  RXN-11544.c, rxn21923
2. H+ + Theophylline + Demethylated-methyl-acceptors <=> 3-Methylxanthine + Methylated-methyl-acceptors
  RXN-11545.c, rxn21925
3. H+ + 3-Methylxanthine + Demethylated-methyl-acceptors <=> XAN + Methylated-methyl-acceptors
  RXN-11546.c, rxn21927

Name of this MetaCyc pathway: caffeine degradation I (main, plants)
Classes: Caffeine Degradation; Alkaloid Degradation; Nitrogen Containing Secondary Compound Degradation; Secondary Metabolite Degradation; Degradation/Utilization/Assimilation